Reaction: FMN-N5-oxide + 2'-hydroxybiphenyl-2-sulfinate = FMN-N(5)-peroxide + dibenzothiophene 5,5-dioxide + H(+)
Mass and charge balanced.
Compounds:
- FMN-N5-oxide (MNXM1096345; keggC:C22238), C17H21N4O10P, charge 0, SMILES CC1=CC2=C(C=C1C)[N+]([O-])=C1C(=O)NC(=O)N=C1N2C[C@H](O)[C@H](O)[C@H](O)COP(=O)(O)O
- 2'-hydroxybiphenyl-2-sulfinate (MNXM3798; chebi:18218), C12H9O3S, charge -1, SMILES O=S([O-])C1=CC=CC=C1C1=CC=CC=C1O
- FMN-N(5)-peroxide (MNXM1129565; chebi:176498), C17H21N4O11P, charge -2, SMILES CC1=C(C)C=C2C(=C1)N(C[C@H](O)[C@H](O)[C@H](O)COP(=O)([O-])[O-])C1=C(C(=O)NC(=O)N1)N2OO
- dibenzothiophene 5,5-dioxide (MNXM11362; chebi:90356), C12H8O2S, charge 0, SMILES O=S1(=O)C2=CC=CC=C2C2=CC=CC=C21
- H(+) (MNXM1; mnx:PROTON), H, charge 1, SMILES [H+]

The same reaction in each source database:
- KEGG: Dibenzothiophene-5,5-dioxide + FMN-N5-peroxide <=> 2'-Hydroxybiphenyl-2-sulfinate + FMN-N5-oxide

Names: dibenzothiophene sulfone monooxygenase
EC numbers: 1.14.14.22 (dibenzothiophene sulfone monooxygenase)
Source identifiers: KEGG R12538
MetaNetX MNXR163891
